# NrtR - Frankineae/Propionibacterineae/Pseudonocardiaceae

Organism: Frankineae/Propionibacterineae/Pseudonocardiaceae
Source: RegPrecise 3
Regulator type: Transcription factor
Regulation mode: repressor
Genomes: Frankia sp. EAN1pec (4 genes); Frankia sp. CcI3 (1 genes)
Most common sites: TTATCGTCGAACTGACGATAA, TTCTCGTCAACCTGACGAGAT, ATCTCGTCAGGTTGACGAGAA, TTATCGTCAGTTCGACGATAA, TTAGAGTCTGAACGACCATTA, TTAGAGTCTCATCGACCATTC

Regulated gene orthologs, most conserved first:
- nadA (Quinolinate synthetase (EC 4.1.99.-)): 2 of 2 genomes (Franean1_1796, Francci3_3122)
- nrtR (Nudix-related transcriptional regulator NrtR): 1 of 2 genomes (Franean1_6653)
- PF01145 (band 7 protein): 1 of 2 genomes (Franean1_6652)
- nadF (ATP-NAD kinase, PpnK-type): 1 of 2 genomes (Franean1_6651)

Biological process: NAD biosynthesis
Effector: Adenosine diphosphate ribose
Regulator family: NrtR
